Circadian clock

Organism: Homo sapiens
Source: Reactome R-HSA-9909396; GO: circadian rhythm (GO:0007623)

Child pathways:
- Phosphorylation and nuclear translocation of the CRY:PER:kinase complex
- RORA,B,C and NR1D1 (REV-ERBA) regulate gene expression
- Phosphorylation and nuclear translocation of BMAL1 (ARNTL) and CLOCK
- Phosphorylated BMAL1:CLOCK (ARNTL:CLOCK) activates expression of core clock genes
- BMAL1:CLOCK,NPAS2 activates circadian expression
- Degradation of CRY and PER proteins
- The CRY:PER:kinase complex represses transactivation by the BMAL:CLOCK (ARNTL:CLOCK) complex
- Phosphorylation of CLOCK, acetylation of BMAL1 (ARNTL) at target gene promoters
- Expression of BMAL (ARNTL), CLOCK, and NPAS2

At the center of the mammalian circadian clock is a negative transcription-translation feedback loop (TTFL) (reviewed in Albrecht 2012, Gustafson and Partch 2015, Cox and Takahashi 2019). In the morning, the BMAL1:CLOCK/NPAS2 heterodimer activates transcription of CRY1, CRY2, PER1, PER2, PER3 and many other circadian-regulated genes. Levels of PER and CRY proteins rise during the day and inhibit their own expression and the expression of other BMAL1:CLOCK/NPAS2-activated genes in the afternoon and evening (inferred from mouse homologs in Cao et al. 2021). During the night, CRY and PER proteins are targeted for degradation by phosphorylation and polyubiquitination, allowing the cycle to commence again in the morning (reviewed in Abdalla et al. 2022).
A secondary loop also exists in the mammalian clock: transcription of the BMAL1, CLOCK, and NPAS2 genes is activated by Retinoid-related orphan receptor-alpha (RORA) and RORC (ROR-gamma) paralogs and repressed by NR1D1 (REV-ERBA), all of which are targets of regulation by BMAL1:CLOCK/NPAS2 and all of which compete for the same ROR regulated elements (RREs, ROREs) in the BMAL1 and CLOCK promoters and in the promoters of many other genes (reviewed in Duez and Staels 2008). This mutual control forms a reinforcing loop of the circadian clock (reviewed in Kim et al. 2022).
BMAL1 can form heterodimers with either CLOCK or NPAS2, which appear to act redundantly but may show different tissue specificity (inferred from mouse homologs in Landgraf et al. 2016, Reick et al. 2001, Peng et al. 2021). After translation in the cytosol, BMAL1 and CLOCK (and probably NPAS2) are phosphorylated, heterodimerize and enter the nucleus (reviewed in Lee et al. 2001, Hirano et al. 2016). The phosphorylated BMAL1:CLOCK heterodimers bind E-box elements (consensus CANNTG) in the promoters of target genes (inferred from mouse homologs in Gekakis et al. 1998) and recruit coactivators to enhance transcription of the target genes. Genes activated by BMAL1:CLOCK are expressed diurnally. DBP is among the genes activated by phosphorylated BMAL1:CLOCK/NPAS2 and binds D-box elements in the promoters of many circadian-regulated genes to increase the amplitude of rhythmic expression (inferred from mouse homologs in Yamaguchi et al. 2000).
The PER genes (PER1, PER2, PER3) and CRY genes (CRY1, CRY2) are also among those activated by BMAL1:CLOCK and BMAL1:NPAS2 (reviewed in Cox and Takahashi 2019). PER gene and CRY gene mRNAs accumulate during the morning and the proteins accumulate during the afternoon. PER and CRY proteins form complexes in the cytosol and these are bound by kinases CSNK1D or CSNK1E, which phosphorylate PER and CRY proteins (reviewed in Narasimamurthy and Virshup 2021). Phosphorylation of the PER:CRY:kinase complex is required for its translocation into the nucleus. CDK5 phosphorylates PER2 at serine residue 396 (serine-394 of the mouse orthologue) in a diurnal fashion. This phosphorylation facilitates interaction with CRY1 and nuclear entry of the PER2-CRY1 complex (Brenna et al. 2019). Within the nucleus the phosphorylated PER:CRY:kinase complexes bind BMAL1:CLOCK heterodimers, inhibiting their transactivation activity and causing dissociation of BMAL1:CLOCK from DNA (inferred from mouse homologs Cao et al. 2021). This reduces transcription of the target genes of BMAL1:CLOCK during the afternoon and evening.
During the night PER:CRY complexes are polyubiquitinated and degraded by the 26S proteasome, allowing the cycle to begin again (reviewed in Abdalla et al. 2022). PER:CRY complexes traffic out of the nucleus into the cytosol due to the nuclear export signal of PER proteins (inferred from mouse homologs in Vielhaber et al. 2001). In the cytosol, phosphorylated PER proteins are bound by Beta-TrCP1, a F-box component of a cytosolic SCF E3 ubiquitin ligase complex that polyubiquitinylates the PER proteins (Shirogane et al. 2005). Also in the cytosol, CRY proteins are bound by FBXL21, another F-box component of a SCF E3 ubiquitin ligase complex that polyubiquitinylates the CRY proteins (inferred from mouse homologs in Hirano et al. 2013, Yoo et al. 2013). In the nucleoplasm, CRY proteins are bound by FBXL3, a F-box component of a SCF E3 ubiquitin ligase complex that polyubiquitinylates CRY proteins (inferred from mouse homologs in Busino et al. 2007). FBXL21 appears to antagonize FBXL3, though the mechanism is not clear.
The core circadian clock both regulates metabolism and receives inputs from metabolism (reviewed in Bass and Takahashi 2010, Laothamatas et al. 2023). BMAL1:CLOCK,NPAS2 transcriptionally activate thousands of genes, including PPARA, which regulates lipid metabolism (inferred from mouse homologs in Oishi et al. 2005), and NAMPT (inferred from mouse homologs in Nakahata et al. 2009), which is involved in NAD+ metabolism. Retinoid-related orphan receptors (RORs) and NR1D1 also regulate numerous genes, including CPT1A (inferred from mouse homologs in Lau et al. 2004) involved in fatty acid catabolism and SREBF1 (inferred from mouse homologs in Lau et al. 2008) involved in cholesterol biosynthesis. Metabolic inputs include NAD+, which is a substrate in the deacetylation of BMAL1 by SIRT1 (inferred from mouse homologs in Ramsey et al. 2009), and AMP, which regulates the phosphorylation of CRY1 by AMPK, causing enhanced degradation of CRY1 (inferred from mouse homologs in Lamia et al. 2009). Additional metabolic inputs are provided through CLOCK acetylase activity, GSK3beta kinase activity, and casein kinase II (CK2) kinase activity (reviewed in Laothamatas et al. 2023).
The circadian clock is cell-autonomous and some, but not all cells of the body exhibit circadian rhythms in metabolism, gene transcription (reviewed in Albrecht et al. 2012), and cell division (reviewed in Farshadi et al. 2020). The suprachiasmatic nucleus (SCN) in the hypothalamus is the major clock in the body and receives its major input from light (via retinal neurons) and a minor input from nutrient intake (reviewed in Bechtel 2024). The SCN and other brain tissues determine waking and feeding cycles and influence the clocks in other tissues by hormone secretion and nervous stimulation. Independently of the SCN, other tissues such as liver receive inputs from signals from the brain and from nutrients.
Relationships between the circadian clock and metabolism, disease, and drug efficacy are extensive and are the subject of active investigation (reviewed in Cederroth et al. 2019, Battaglin et al. 2021, Laothamatas et al. 2023, Zhuang et al. 2024).
Mice are often used as model organisms for studying the mammalian circadian clock, however some differences exist between mouse clocks and human clocks. For example, peak expression of core circadian genes such as CRY1, CRY2, PER1, PER2, PER3, and NR1D1 occurs about 6 hours earlier in humans than in mice (Li et al. 2013).
PMID: 11779462, 18441015, 36142478, 39519022, 18537094, 31687929, 23671070, 10848603, 21127246, 19286518, 37708890, 33846572, 22542179, 36415204, 27922612, 15917222, 19299583, 17463251, 11441147, 9616112, 26895328, 25303119, 31390550, 11591712, 19833968, 34415290, 23452855, 15500444, 31557726, 23452856, 33443219

Participating genes (sub-pathways included) (112): ADRM1, ATF2, AVP, BHLHE40, BHLHE41, BMAL1, BMAL2, BTRC, CARM1, CDK5, CHD9, CIPC, CLOCK, CPT1A, CREB1, CREBBP, CREM, CRTC1, CRTC2, CRTC3, CRY1, CRY2, CSNK1D, CSNK1E, CSNK2A1, CSNK2A2, CSNK2B, CUL1, DBP, ELOVL3, EP300, F7, FBXL21P, FBXL3, FBXW11, HDAC3, HELZ2, KLF15, KMT2A, MED1, MEF2C, MEF2D, NAMPT, NCOA1, NCOA2, NCOA6, NCOR1, NOCT, NPAS2, NR1D1, NRIP1, PER1, PER2, PER3, PPARA, PPARGC1A, PPP1CA, PPP1CB, PPP1CC, PSMA1, PSMA2, PSMA3, PSMA4, PSMA5, PSMA6, PSMA7, PSMB1, PSMB2, PSMB3, PSMB4, PSMB5, PSMB6, PSMB7, PSMC1, PSMC2, PSMC3, PSMC4, PSMC5, PSMC6, PSMD1, PSMD11, PSMD12, PSMD13, PSMD14, PSMD2, PSMD3, PSMD6, PSMD7, PSMD8, RAI1, RBM4, RBX1, RORA, RORB, RORC, RPS27A, RXRA, SEM1, SERPINE1, SIK1, SIRT1, SKP1, SMARCD3, SREBF1, TBL1X, TBL1XR1, TFEB, TGS1, UBA52, UBB, UBC, UBE2D1